sodium arsenite (part 65 of 66)
Homo sapiens, Comparative Toxicogenomics Database, MeSH C017947

- [sodium arsenite results in decreased expression of BIRC5] which affects regulation of response to drug, in Cell Line, Tumor (PMID 16497974)
- [sodium arsenite results in increased phosphorylation of EIF1 protein] which results in increased regulation of transcription, start site selection, in HEK293 Cells (PMID 24898249)
- [[sodium arsenite results in increased phosphorylation of EIF1 protein] which results in increased regulation of transcription, start site selection] which results in increased expression of ZFAND2A protein, in HEK293 Cells (PMID 24898249)
- Acetylcysteine inhibits the reaction [[Cadmium Chloride co-treated with sodium arsenite] affects regulation of transforming growth factor beta receptor signaling pathway], in Trophoblasts, Cell Line, Tumor (PMID 29408318)
- [Cadmium Chloride co-treated with sodium arsenite] affects regulation of transforming growth factor beta receptor signaling pathway, in Trophoblasts, Cell Line, Tumor (PMID 29408318)
- 2-tert-butylhydroquinone inhibits the reaction [sodium arsenite results in increased release of cytochrome c from mitochondria], in Epithelial Cells, Cell Line (PMID 26878773)
- pterostilbene inhibits the reaction [sodium arsenite results in increased release of cytochrome c from mitochondria], in HaCaT Cells, Mitochondria (PMID 31139082)
- [sodium arsenite results in increased abundance of arsenite] which results in increased release of cytochrome c from mitochondria, in U937 Cells (PMID 34453993)
- sodium arsenite results in increased release of cytochrome c from mitochondria, in Epithelial Cells, Cell Line (PMID 26878773)
- sodium arsenite results in increased release of cytochrome c from mitochondria, in HaCaT Cells, Mitochondria (PMID 31139082)
- sodium arsenite affects response to oxidative stress, in Ureter, Epithelial Cells, Cell Line (PMID 23591579)
- sodium arsenite affects response to oxidative stress, in Fibroblasts (PMID 12076508)
- sodium arsenite affects response to oxidative stress, in Hep G2 Cells (PMID 24866292)
- sodium arsenite affects response to oxidative stress, in HCT116 Cells (PMID 24865968)
- [sodium arsenite co-treated with monomethylarsonic acid co-treated with Cacodylic Acid] affects response to oxidative stress, in Urinary Bladder, Epithelial Cells, Cells, Cultured (PMID 23192986)
- PTTG1 protein inhibits the reaction [sodium arsenite affects response to sodium arsenite], in HCT116 Cells (PMID 16338954)
- Quercetin inhibits the reaction [sodium arsenite affects response to sodium arsenite], in MCF-7 Cells (PMID 17931660)
- sodium arsenite affects response to sodium arsenite, in Breast, Cell Line, Tumor (PMID 17931660)
- sodium arsenite affects response to sodium arsenite, in MCF-7 Cells (PMID 17931660)
- sodium arsenite affects response to stress, in Skin, Cell Line, Tumor (PMID 3667605)
- sodium arsenite results in increased ribosome disassembly, in MCF-7 Cells, Cytosol (PMID 30528433)
- sodium arsenite affects ribosome localization, in HEK293 Cells (PMID 27058758)
- Acetylcysteine inhibits the reaction [[sodium arsenite affects RNA methylation] which results in increased abundance of N-methyladenosine], in HaCaT Cells (PMID 31004932)
- Acetylcysteine inhibits the reaction [sodium arsenite results in increased RNA methylation], in HaCaT Cells (PMID 39490166)
- METTL3 promotes the reaction [sodium arsenite results in increased RNA methylation], in HaCaT Cells (PMID 39490166)
- METTL3 protein affects the reaction [sodium arsenite affects RNA methylation], in Bronchi, Epithelial Cells, Cell Line (PMID 29680375)
- METTL3 protein promotes the reaction [[sodium arsenite results in increased RNA methylation] which results in increased abundance of 6-methyladenine], in HaCaT Cells (PMID 36368553)
- sodium arsenite affects RNA methylation, in Bronchi, Epithelial Cells, Cell Line (PMID 29680375)
- sodium arsenite affects RNA methylation, in HaCaT Cells (PMID 31004932, 37061066)
- [sodium arsenite affects RNA methylation] which affects the abundance of 6-methyladenine, in HaCaT Cells (PMID 37061066)
- [sodium arsenite affects RNA methylation] which results in increased abundance of N-methyladenosine, in HaCaT Cells (PMID 31004932)
- [sodium arsenite results in decreased expression of FTO protein] which results in increased RNA methylation, in Bone Marrow, Epithelial Cells, Cell Line, Tumor, Skin, Keratinocytes, Cell Line, Transformed, Lung, Bronchi, Cell Line (PMID 39265400)
- sodium arsenite results in decreased RNA methylation, in A549 Cells (PMID 31146095)
- [sodium arsenite results in decreased RNA methylation] which results in decreased abundance of N-methyladenosine, in A549 Cells (PMID 31146095)
- [sodium arsenite results in increased abundance of Arsenic] which affects RNA methylation, in Bronchi, Epithelial Cells, Cell Line, Transformed (PMID 37061066)
- [[sodium arsenite results in increased abundance of Arsenic] which affects RNA methylation] which results in increased abundance of 6-methyladenine, in Bronchi, Epithelial Cells, Cell Line, Transformed (PMID 37061066)
- sodium arsenite results in increased RNA methylation, in Keratinocytes, Cell Line (PMID 30654086)
- sodium arsenite results in increased RNA methylation, in HaCaT Cells (PMID 36368553, 39490166)
- sodium arsenite results in increased RNA methylation, in Bone Marrow, Epithelial Cells, Cell Line, Tumor, Skin, Keratinocytes, Cell Line, Transformed, Lung, Bronchi, Cell Line (PMID 39265400)
- [sodium arsenite results in increased RNA methylation] which results in increased abundance of 6-methyladenine, in HaCaT Cells (PMID 36368553)
- [sodium arsenite results in increased RNA methylation] which results in increased methylation of Adenine, in Keratinocytes, Cell Line (PMID 30654086)
- [sodium arsenite results in increased RNA methylation] which results in increased methylation of SOCS3 mRNA, in HaCaT Cells (PMID 36368553)
- S-Adenosylmethionine inhibits the reaction [sodium arsenite results in decreased S-adenosylmethionine biosynthetic process], in Hep G2 Cells (PMID 39746780)
- sodium arsenite results in decreased S-adenosylmethionine biosynthetic process, in Hep G2 Cells (PMID 39746780)
- Acetylcysteine inhibits the reaction [sodium arsenite results in increased S-adenosylmethionine metabolic process], in THP-1 Cells, Macrophages (PMID 31150806)
- Acetylcysteine inhibits the reaction [[sodium arsenite results in increased S-adenosylmethionine metabolic process] which results in decreased abundance of S-Adenosylmethionine], in THP-1 Cells, Macrophages (PMID 31150806)
- sodium arsenite results in increased S-adenosylmethionine metabolic process, in THP-1 Cells, Macrophages (PMID 31150806)
- [sodium arsenite results in increased S-adenosylmethionine metabolic process] which results in decreased abundance of S-Adenosylmethionine, in THP-1 Cells, Macrophages (PMID 31150806)
- protocatechualdehyde inhibits the reaction [sodium arsenite results in decreased sequestering of iron ion], in Erythrocytes (PMID 29732668)
- sodium arsenite results in decreased sequestering of iron ion, in Erythrocytes (PMID 29732668)
- sodium arsenite affects serotonin metabolic process, in Hep G2 Cells (PMID 38734222)
- [sodium arsenite affects serotonin metabolic process] which results in decreased abundance of Serotonin, in Hep G2 Cells (PMID 38734222)
- sodium arsenite results in increased sialic acid binding, in HaCaT Cells (PMID 39541927)
- [Quercetin co-treated with sodium arsenite] results in increased sialylation, in MCF-7 Cells (PMID 17931660)
- [Quercetin co-treated with sodium arsenite] results in increased sialylation, in Breast, Cell Line, Tumor (PMID 17931660)
- [Silymarin co-treated with sodium arsenite] results in decreased sialylation, in MCF-7 Cells (PMID 17931660)
- sodium arsenite results in decreased sialylation, in MCF-7 Cells (PMID 17931660)
- sodium arsenite affects signal transduction by p53 class mediator, in Skin, Keratinocytes, Cell Line (PMID 29319823)
- HNRNPC protein affects the reaction [sodium arsenite results in increased small ribosomal subunit], in HaCaT Cells (PMID 37061066)
- METTL3 protein affects the reaction [sodium arsenite results in increased small ribosomal subunit], in HaCaT Cells (PMID 37061066)
- sodium arsenite results in increased small ribosomal subunit, in HaCaT Cells (PMID 37061066)
- sodium arsenite results in decreased spermidine biosynthetic process, in Keratinocytes, Cell Line (PMID 29207610)
- sodium arsenite results in decreased sphinganine biosynthetic process, in Keratinocytes, Cell Line (PMID 29207610)
- sodium arsenite results in decreased sphingosine biosynthetic process, in Keratinocytes, Cell Line (PMID 29207610)
- AHR protein inhibits the reaction [Benzo(a)pyrene promotes the reaction [[sodium arsenite results in increased abundance of Arsenic] which results in increased stem cell fate specification]], in Bronchi, Epithelial Cells, Cell Line, Transformed (PMID 32062438)
- Benzo(a)pyrene promotes the reaction [[sodium arsenite results in increased abundance of Arsenic] which results in increased stem cell fate specification], in Bronchi, Epithelial Cells, Cell Line, Transformed (PMID 32062438)
- SOCS3 protein inhibits the reaction [[sodium arsenite results in increased abundance of Arsenic] promotes the reaction [Benzo(a)pyrene results in increased stem cell fate specification]], in Bronchi, Epithelial Cells, Cell Line, Transformed (PMID 32062438)
- [sodium arsenite results in increased abundance of Arsenic] promotes the reaction [Benzo(a)pyrene results in increased stem cell fate specification], in Bronchi, Epithelial Cells, Cell Line, Transformed (PMID 32062438)
- [sodium arsenite results in increased abundance of Arsenic] which results in increased stem cell fate specification, in Bronchi, Epithelial Cells, Cell Line, Transformed (PMID 32062438)
- sodium arsenite affects steroid metabolic process, in Hep G2 Cells (PMID 38734222)
- [sodium arsenite affects steroid metabolic process] which results in increased abundance of Androstenediol, in Hep G2 Cells (PMID 38734222)
- AGO2 gene mutant form inhibits the reaction [sodium arsenite results in increased stress granule assembly], in HEK293 Cells (PMID 30404558)
- AGO2 gene mutant form inhibits the reaction [[sodium arsenite results in increased stress granule assembly] which affects the localization of EIF3B protein], in HEK293 Cells (PMID 30404558)
- CDC73 protein affects the reaction [sodium arsenite results in increased stress granule assembly], in HeLa Cells (PMID 37350228)
- Cycloheximide inhibits the reaction [sodium arsenite results in increased stress granule assembly], in Bone and Bones, Cell Line, Tumor (PMID 33431410, 39387926)
- EIF2AK1 protein affects the reaction [sodium arsenite results in increased stress granule assembly], in Bone and Bones, Cell Line, Tumor (PMID 33431410)
- EIF2AK1 protein affects the reaction [sodium arsenite results in increased stress granule assembly], in Erythroid Precursor Cells, Cells, Cultured (PMID 22452989)
- G3BP1 protein affects the reaction [sodium arsenite results in increased stress granule assembly], in Bone and Bones, Cell Line, Tumor (PMID 33431410)
- G3BP1 protein affects the reaction [sodium arsenite results in increased stress granule assembly], in Erythroid Precursor Cells, Cells, Cultured (PMID 22452989)
- G3BP2 protein affects the reaction [sodium arsenite results in increased stress granule assembly], in Bone and Bones, Cell Line, Tumor (PMID 33431410)
- [MYO5A protein affects the susceptibility to sodium arsenite] which affects stress granule assembly, in Bone and Bones, Cell Line, Tumor (PMID 39387926)
- Nocodazole affects the reaction [sodium arsenite results in increased stress granule assembly], in Bone and Bones, Cell Line, Tumor (PMID 39387926)
- [Nocodazole co-treated with pentabromopseudilin] inhibits the reaction [sodium arsenite results in increased stress granule assembly], in Bone and Bones, Cell Line, Tumor (PMID 39387926)
- pentabromopseudilin inhibits the reaction [sodium arsenite results in increased stress granule assembly], in Bone and Bones, Cell Line, Tumor (PMID 39387926)
- Puromycin promotes the reaction [sodium arsenite results in increased stress granule assembly], in Bone and Bones, Cell Line, Tumor (PMID 33431410)
- Sirolimus inhibits the reaction [sodium arsenite results in increased stress granule assembly], in Fibroblasts, Cells, Cultured (PMID 39536963)
- Sirolimus inhibits the reaction [sodium arsenite results in increased stress granule assembly], in Induced Pluripotent Stem Cells, Motor Neurons, Cells, Cultured (PMID 39536963)
- [sodium arsenite results in increased abundance of arsenite] which results in increased stress granule assembly, in HEK293 Cells (PMID 23824327)
- sodium arsenite results in increased stress granule assembly, in Bone Marrow, Cell Line, Tumor (PMID 22879928)
- sodium arsenite results in increased stress granule assembly, in Bone and Bones, Cell Line, Tumor (PMID 31591142, 33431410, 39387926)
- sodium arsenite results in increased stress granule assembly, in HEK293 Cells (PMID 27058758, 30404558)
- sodium arsenite results in increased stress granule assembly, in HeLa Cells (PMID 24205981, 33308477, 33888601)
- sodium arsenite results in increased stress granule assembly, in Erythroid Precursor Cells, Cells, Cultured (PMID 22452989)
- sodium arsenite results in increased stress granule assembly, in Fibroblasts, Cells, Cultured (PMID 39536963)
- sodium arsenite results in increased stress granule assembly, in Induced Pluripotent Stem Cells, Motor Neurons, Cells, Cultured (PMID 39536963)
- sodium arsenite results in increased stress granule assembly, in A549 Cells (PMID 39387926)
- [sodium arsenite results in increased stress granule assembly] which affects the localization of CAPRIN1 protein, in HeLa Cells (PMID 33939924)
- [sodium arsenite results in increased stress granule assembly] which affects the localization of EIF3B protein, in HEK293 Cells (PMID 30404558)
- [sodium arsenite results in increased stress granule assembly] which affects the localization of ELAVL1 protein, in HEK293 Cells (PMID 30404558)
- sodium arsenite results in increased stress response to metal ion, in Pluripotent Stem Cells, Podocytes, Cell Line (PMID 38447685)
- Acetylcysteine inhibits the reaction [[TNF protein co-treated with sodium arsenite] results in increased superoxide anion generation], in HeLa Cells (PMID 29479036)
- sodium arsenite results in increased superoxide anion generation, in HeLa Cells (PMID 29479036)
- [TNF protein co-treated with sodium arsenite] results in increased superoxide anion generation, in HeLa Cells (PMID 29479036)
- 2-tert-butylhydroquinone inhibits the reaction [sodium arsenite results in decreased superoxide dismutase activity], in Epithelial Cells, Cell Line (PMID 26878773)
- ferrostatin-1 inhibits the reaction [[sodium arsenite results in increased abundance of Arsenic] which results in decreased superoxide dismutase activity], in Kidney, Cell Line, Transformed (PMID 37879473)
- oxymatrine inhibits the reaction [sodium arsenite results in increased superoxide dismutase activity], in Hepatic Stellate Cells, Cell Line, Transformed (PMID 33241020)
- pterostilbene inhibits the reaction [sodium arsenite results in decreased superoxide dismutase activity], in HaCaT Cells (PMID 31139082)
- salvianolic acid A inhibits the reaction [[sodium arsenite results in increased abundance of Arsenic] which results in decreased superoxide dismutase activity], in Kidney, Cell Line, Transformed (PMID 37879473)
- sodium arsenite affects superoxide dismutase activity, in Keratinocytes, Cell Line (PMID 30654086)
- [sodium arsenite co-treated with Acetylcysteine] results in increased superoxide dismutase activity, in HaCaT Cells (PMID 31004932)
- sodium arsenite results in decreased superoxide dismutase activity, in Epithelial Cells, Cell Line (PMID 26878773)
- sodium arsenite results in decreased superoxide dismutase activity, in HaCaT Cells (PMID 31139082)
- [sodium arsenite results in increased abundance of Arsenic] which results in decreased superoxide dismutase activity, in Kidney, Cell Line, Transformed (PMID 37879473)
- sodium arsenite results in increased superoxide dismutase activity, in HaCaT Cells (PMID 31004932)
- sodium arsenite results in increased superoxide dismutase activity, in Hepatic Stellate Cells, Cell Line, Transformed (PMID 33241020)
- protocatechualdehyde inhibits the reaction [sodium arsenite results in decreased thioredoxin-disulfide reductase activity], in Erythrocytes (PMID 29732668)
- sodium arsenite results in decreased thioredoxin-disulfide reductase activity, in Erythrocytes (PMID 29732668)
- sodium arsenite affects thymidine metabolic process, in Hep G2 Cells (PMID 38734222)
- [sodium arsenite affects thymidine metabolic process] which results in decreased abundance of Thymidine Monophosphate, in Hep G2 Cells (PMID 38734222)
- sodium arsenite affects thymine metabolic process, in Hep G2 Cells (PMID 38734222)
- [sodium arsenite affects thymine metabolic process] which results in increased abundance of Thymine, in Hep G2 Cells (PMID 38734222)
- 2-(4-chlorophenoxy)-N-(4-(2-(4-chlorophenoxy)acetamido)cyclohexyl)acetamide inhibits the reaction [sodium arsenite results in decreased translation], in Plasma Cells, Cell Line, Tumor (PMID 37956312)
- HNRNPC protein affects the reaction [sodium arsenite results in increased translation], in HaCaT Cells (PMID 37061066)
- METTL3 protein affects the reaction [sodium arsenite results in increased translation], in HaCaT Cells (PMID 37061066)
- sodium arsenite results in decreased translation, in HeLa Cells (PMID 33308477)
- sodium arsenite results in decreased translation, in Plasma Cells, Cell Line, Tumor (PMID 37956312)
- [sodium arsenite results in increased abundance of arsenite] which results in decreased translation, in HEK293 Cells (PMID 23824327)
- sodium arsenite results in increased translation, in HaCaT Cells (PMID 37061066)
- [sodium arsenite results in increased abundance of arsenite] which results in decreased translational initiation, in HEK293 Cells (PMID 23824327)
- sodium arsenite results in decreased tryptophan biosynthetic process, in Keratinocytes, Cell Line (PMID 29207610)
- sodium arsenite results in decreased tyrosine biosynthetic process, in Keratinocytes, Cell Line (PMID 29207610)
- sodium arsenite results in increased UDP biosynthetic process, in Keratinocytes, Cell Line (PMID 29207610)
- sodium arsenite results in increased UMP biosynthetic process, in Keratinocytes, Cell Line (PMID 29207610)
- sodium arsenite affects uridine metabolic process, in Hep G2 Cells (PMID 38734222)
- [sodium arsenite affects uridine metabolic process] which results in decreased abundance of Uridine, in Hep G2 Cells (PMID 38734222)
- [sodium arsenite affects uridine metabolic process] which results in increased abundance of Uridine Diphosphate, in Hep G2 Cells (PMID 38734222)
- [sodium arsenite affects uridine metabolic process] which results in increased abundance of Uridine Diphosphate Glucose, in Hep G2 Cells (PMID 38734222)
- [sodium arsenite affects uridine metabolic process] which results in increased abundance of Uridine Diphosphate Glucuronic Acid, in Hep G2 Cells (PMID 38734222)
- [sodium arsenite affects uridine metabolic process] which results in increased abundance of Uridine Diphosphate Xylose, in Hep G2 Cells (PMID 38734222)
- sodium arsenite results in decreased UV-damage excision repair, in Keratinocytes, Cells, Cultured (PMID 28552776)
- [sodium arsenite results in decreased UV-damage excision repair] which results in increased abundance of 8-Hydroxy-2'-Deoxyguanosine, in Keratinocytes, Cells, Cultured (PMID 28552776)
- [sodium arsenite results in decreased UV-damage excision repair] which results in increased abundance of cyclobutyldithymidine dimers, in Keratinocytes, Cells, Cultured (PMID 28552776)
- [sodium arsenite results in decreased UV-damage excision repair] which results in increased abundance of pyrimidine-pyrimidone dimer, in Keratinocytes, Cells, Cultured (PMID 28552776)
- [sodium arsenite results in decreased UV-damage excision repair] which results in increased expression of H2AX protein modified form, in Keratinocytes, Cells, Cultured (PMID 28552776)
- Zinc inhibits the reaction [sodium arsenite results in decreased UV-damage excision repair], in Keratinocytes, Cells, Cultured (PMID 28552776)
- Zinc inhibits the reaction [[sodium arsenite results in decreased UV-damage excision repair] which results in increased abundance of 8-Hydroxy-2'-Deoxyguanosine], in Keratinocytes, Cells, Cultured (PMID 28552776)
- Zinc inhibits the reaction [[sodium arsenite results in decreased UV-damage excision repair] which results in increased abundance of cyclobutyldithymidine dimers], in Keratinocytes, Cells, Cultured (PMID 28552776)
- Zinc inhibits the reaction [[sodium arsenite results in decreased UV-damage excision repair] which results in increased abundance of pyrimidine-pyrimidone dimer], in Keratinocytes, Cells, Cultured (PMID 28552776)
- Zinc inhibits the reaction [[sodium arsenite results in decreased UV-damage excision repair] which results in increased expression of H2AX protein modified form], in Keratinocytes, Cells, Cultured (PMID 28552776)
- sodium arsenite results in decreased valine biosynthetic process, in Keratinocytes, Cell Line (PMID 29207610)
- [2,2',4,4'-tetrabromodiphenyl ether co-treated with [sodium arsenite results in increased abundance of Arsenic]] results in increased wound healing, spreading of cells, in Liver, Cell Line, Transformed (PMID 39922519)
- 2-(4-morpholinyl)-8-phenyl-4H-1-benzopyran-4-one affects the reaction [CXCL8 protein affects the reaction [[sodium arsenite results in increased abundance of Arsenic] which affects wound healing, spreading of cells]], in Urothelium, Epithelial Cells, Cell Line, Transformed (PMID 33396024)
- 2-(4-morpholinyl)-8-phenyl-4H-1-benzopyran-4-one inhibits the reaction [[sodium arsenite results in increased abundance of Arsenic] which results in increased wound healing, spreading of cells], in PC-3 Cells (PMID 39818140)
- 2-(4-morpholinyl)-8-phenyl-4H-1-benzopyran-4-one inhibits the reaction [[sodium arsenite results in increased abundance of Arsenic] which results in increased wound healing, spreading of cells], in Prostate, Cell Line, Tumor (PMID 39818140)
- 4,6-dimorpholino-N-(4-nitrophenyl)-1,3,5-triazin-2-amine promotes the reaction [sodium arsenite results in increased wound healing, spreading of cells], in Ureter, Epithelial Cells, Cell Line, Transformed (PMID 38977090)
- AKT activator SC79 inhibits the reaction [Lapatinib inhibits the reaction [sodium arsenite results in increased wound healing, spreading of cells]], in Urothelium, Cell Line, Transformed (PMID 32890875)
- CXCL8 protein affects the reaction [[sodium arsenite results in increased abundance of Arsenic] which affects wound healing, spreading of cells], in Urothelium, Epithelial Cells, Cell Line, Transformed (PMID 33396024)
- Deoxyglucose inhibits the reaction [4,6-dimorpholino-N-(4-nitrophenyl)-1,3,5-triazin-2-amine promotes the reaction [sodium arsenite results in increased wound healing, spreading of cells]], in Ureter, Epithelial Cells, Cell Line, Transformed (PMID 38977090)
- Deoxyglucose inhibits the reaction [roxadustat promotes the reaction [sodium arsenite results in increased wound healing, spreading of cells]], in Ureter, Epithelial Cells, Cell Line, Transformed (PMID 38977090)
- Deoxyglucose inhibits the reaction [sodium arsenite results in increased wound healing, spreading of cells], in Ureter, Epithelial Cells, Cell Line, Transformed (PMID 38977090)
- ERBB2 protein affects the reaction [[sodium arsenite results in increased abundance of Arsenic] which affects wound healing, spreading of cells], in Urothelium, Epithelial Cells, Cell Line, Transformed (PMID 33396024)
- ERBB2 protein promotes the reaction [sodium arsenite results in increased wound healing, spreading of cells], in Urothelium, Cell Line, Transformed (PMID 32890875)
- Genistein affects the reaction [ERBB2 protein affects the reaction [[sodium arsenite results in increased abundance of Arsenic] which affects wound healing, spreading of cells]], in Urothelium, Epithelial Cells, Cell Line, Transformed (PMID 33396024)
- Genistein affects the reaction [[sodium arsenite results in increased abundance of Arsenic] which affects wound healing, spreading of cells], in Urothelium, Epithelial Cells, Cell Line, Transformed (PMID 33396024)
- [Genistein co-treated with Lapatinib] affects the reaction [[sodium arsenite results in increased abundance of Arsenic] which affects wound healing, spreading of cells], in Urothelium, Epithelial Cells, Cell Line, Transformed (PMID 33396024)
- Lapatinib affects the reaction [CXCL8 protein affects the reaction [[sodium arsenite results in increased abundance of Arsenic] which affects wound healing, spreading of cells]], in Urothelium, Epithelial Cells, Cell Line, Transformed (PMID 33396024)
- Lapatinib inhibits the reaction [sodium arsenite results in increased wound healing, spreading of cells], in Urothelium, Cell Line, Transformed (PMID 32890875)
- MIR31 mRNA inhibits the reaction [sodium arsenite results in increased wound healing, spreading of cells], in Epithelial Cells, Cell Line, Transformed (PMID 29603397)
- monoisoamyl-2,3-dimercaptosuccinate inhibits the reaction [sodium arsenite results in increased wound healing, spreading of cells], in Epithelial Cells, Cell Line, Tumor (PMID 32474354)
- NFE2L2 protein affects the reaction [sodium arsenite results in increased wound healing, spreading of cells], in Bronchi, Epithelial Cells, Cell Line, Transformed (PMID 33261869)
- NQO1 protein affects the reaction [sodium arsenite results in increased wound healing, spreading of cells], in Bronchi, Epithelial Cells, Cell Line, Transformed (PMID 33261869)
- reparixin affects the reaction [[sodium arsenite results in increased abundance of Arsenic] which affects wound healing, spreading of cells], in Urothelium, Epithelial Cells, Cell Line, Transformed (PMID 33396024)
- roxadustat promotes the reaction [sodium arsenite results in increased wound healing, spreading of cells], in Ureter, Epithelial Cells, Cell Line, Transformed (PMID 38977090)
- SATB2 protein affects the reaction [sodium arsenite results in increased wound healing, spreading of cells], in Epithelial Cells, Cell Line, Transformed (PMID 29603397)
- SB 203580 inhibits the reaction [Lapatinib inhibits the reaction [sodium arsenite results in increased wound healing, spreading of cells]], in Urothelium, Cell Line, Transformed (PMID 32890875)
- sodium arsenite results in decreased wound healing, spreading of cells, in Colon, Cell Line, Tumor (PMID 36989763)
- [sodium arsenite results in increased abundance of Arsenic] which affects wound healing, spreading of cells, in Urothelium, Epithelial Cells, Cell Line, Transformed (PMID 33396024)
- [sodium arsenite results in increased abundance of Arsenic] which results in increased wound healing, spreading of cells, in Liver, Cell Line, Transformed (PMID 39922519)
- [sodium arsenite results in increased abundance of Arsenic] which results in increased wound healing, spreading of cells, in PC-3 Cells (PMID 39818140)
- [sodium arsenite results in increased abundance of Arsenic] which results in increased wound healing, spreading of cells, in Prostate, Cell Line, Tumor (PMID 39818140)
- [sodium arsenite results in increased abundance of arsenite] promotes the reaction [HBEGF protein results in increased wound healing, spreading of cells], in Esophagus, Cell Line, Transformed (PMID 31616959)
- [sodium arsenite results in increased abundance of arsenite] promotes the reaction [HBEGF protein results in increased wound healing, spreading of cells], in Keratinocytes, Cell Line, Transformed (PMID 31616959)
- sodium arsenite results in increased wound healing, spreading of cells, in Epithelial Cells, Cell Line, Transformed (PMID 29603397)
- sodium arsenite results in increased wound healing, spreading of cells, in Urothelium, Cell Line, Transformed (PMID 32890875)
- sodium arsenite results in increased wound healing, spreading of cells, in Bronchi, Epithelial Cells, Cell Line, Transformed (PMID 33261869)
- sodium arsenite results in increased wound healing, spreading of cells, in Epithelial Cells, Cell Line, Tumor (PMID 32474354)
- sodium arsenite results in increased wound healing, spreading of cells, in Ureter, Epithelial Cells, Cell Line, Transformed (PMID 38977090)
- stattic affects the reaction [CXCL8 protein affects the reaction [[sodium arsenite results in increased abundance of Arsenic] which affects wound healing, spreading of cells]], in Urothelium, Epithelial Cells, Cell Line, Transformed (PMID 33396024)
- U 0126 affects the reaction [CXCL8 protein affects the reaction [[sodium arsenite results in increased abundance of Arsenic] which affects wound healing, spreading of cells]], in Urothelium, Epithelial Cells, Cell Line, Transformed (PMID 33396024)
- U 0126 inhibits the reaction [ERBB2 protein promotes the reaction [sodium arsenite results in increased wound healing, spreading of cells]], in Urothelium, Cell Line, Transformed (PMID 32890875)
- WZB117 inhibits the reaction [4,6-dimorpholino-N-(4-nitrophenyl)-1,3,5-triazin-2-amine promotes the reaction [sodium arsenite results in increased wound healing, spreading of cells]], in Ureter, Epithelial Cells, Cell Line, Transformed (PMID 38977090)
- WZB117 inhibits the reaction [roxadustat promotes the reaction [sodium arsenite results in increased wound healing, spreading of cells]], in Ureter, Epithelial Cells, Cell Line, Transformed (PMID 38977090)
- WZB117 inhibits the reaction [sodium arsenite results in increased wound healing, spreading of cells], in Ureter, Epithelial Cells, Cell Line, Transformed (PMID 38977090)
